Organism: Homo sapiens

Regulation collected from pathway and interaction resources:
SRC (Proto-oncogene tyrosine-protein kinase Src) activates [this gene product] [Adhesome, BEL-Large-Corpus, BioGRID, CancerCellMap, Cui2007, HINT, HPRD, HPRD-phos, IntAct, KEGG, Kinexus, Li2012, Lit-BM-17, NCI-PID, NetPath, NetworKIN, PhosphoPoint, PhosphoSite, REACH, RLIMS-P, Reactome, SIGNOR, SPIKE, Sparser, TCRcuration, Wang, dbPTM, iPTMnet, phosphoELM; PMID 10085298, 10592173, 10931187, 11119718, 11980671, 12387730, 12558988, 12615911, 16291744, 16966330, 17525734, 18233957, 18464795, 18560762, 21266176, 21855630, 23065768, 7505391, 7529876, 9148935, 9822703, 12110680, 21034468, 22402981, 8816475, 11927607, 17016520, 17389395, 19664994, 20068231, 7997267, 8941336, 9507031, 8054685, 25241761, 25814554, 32814053, 11602246, 12370821, 12960434, 15247219, 15561106, 15598735, 15611085, 16153436, 16254240, 16760434, 17570479, 23242524, 18814027, 19625610, 10428489, 10477763, 10753828, 10973994, 11278488, 11369622, 11418135, 11476890, 11696015, 11821402, 12464388, 12590707, 12753909, 12876384, 14604860, 14637190, 14984767, 15212693, 15451029, 15728464, 15735019, 15743500, 15817476, 16533505, 16919435, 17117420, 17289681, 17438336, 17524482, 17620366, 17968709, 18400991, 18562041, 18679417, 18793427, 18814847, 18973762, 19055942, 19138410, 19171305, 19208836, 19568240, 19695571, 19826415, 20103658, 20159588, 20363319, 20407018, 20515733, 20570886, 20616959, 20621036, 20655298, 20705914, 20822514, 20847951, 21045155, 21057587, 21062671, 21473875, 21741394, 21776383, 21829547, 21852560, 21925517, 21940449, 22006118, 22194915, 22287273, 22353809, 22570868, 22673733, 22710722, 22800863, 22814579, 22926416, 23275294, 23571270, 23716717, 23729178, 23764511, 24015220, 24164353, 24389213, 24778030, 24848258, 25067788, 25118939, 25127991, 25226367, 25319025, 25530216, 25711940, 25817040, 25866790, 25868388, 25913180, 25918719, 26079101, 26142360, 26381822, 26393679, 26403261, 26446601, 26509633, 26689988, 26833789, 26866924, 26923073, 27351421, 27438371, 27542844, 27803182, 27931517, 27978555, 28141839, 28202937, 28213315, 28423510, 28427224, 28444899, 28701735, 28712848, 28956212, 29190494, 29556515, 29642469, 29706651, 29966311, 31105595, 31671774, 31816600, 31940873, 31991559, 32046329, 32108024, 32582965, 32655375, 32843133, 33050159, 33079227, 33413438, 33530373, 33726836, 33920284, 34367939, 9032297, 9330873, 9330875, 9402009, 9425168, 9561846, 9748249, 9864370, 17828307, 16713569, 10593973, 12495636, 23109003, 15951569, 17192257, 18083107, 19339212, 19369195, 19534553, 21454698]
FGR (Tyrosine-protein kinase Fgr) activates [this gene product] [HPRD, KEGG, NCI-PID, PhosphoSite, REACH, SIGNOR, TCRcuration, Wang, iPTMnet, phosphoELM; PMID 12387730, 10821872, 11035755, 11331870, 11438458, 11857088, 11891289, 12023386, 12087088, 12408869, 12531888, 12659633, 12754219, 14572662, 14603053, 14610060, 14978737, 15077193, 15126359, 15316068, 15389641, 15611137, 15800067, 16510472, 17234784, 18676832, 19962670, 20160475, 20180147, 22751010, 22761432, 24608426, 24655477, 24858039, 26068982, 26530902, 26710849, 27270311, 27790061, 28377405, 28692661, 29743287, 32049010, 32051585, 33674746, 33715263, 34161758, 34237080, 34858503, 7597091, 8051157, 8824286, 10753828, 11369622, 12590707, 15561106, 15728464, 10593973, 12495636, 23109003, 7529876, 9148935]
[this gene product] ([this gene product]) activates [this gene product] [HINT, HPRD, HPRD-phos, Kinexus, Lit-BM-17, NetPath, PhosphoSite, SIGNOR, SPIKE, dbPTM, iPTMnet, phosphoELM; PMID 12005431, 14527389, 16141199, 18078954, 23294348, 23973211, 24480479, 25391654, 33497606, 8816475, 11314030, 12370821, 17016520, 17192257, 20068231, 7509446, 7529876, 7997267, 11602246, 15494733, 15561106, 15611085, 16153436, 9507031, 11389892, 11668182, 12065577, 12110680, 12554777, 12748169, 15252114, 18814027, 20159552, 9257837, 11468295, 14712221, 15598735, 16760434, 10816598, 15694384, 17828307, 12387730, 17081983, 17395594, 17431114, 18006843, 18083107, 19339212, 19369195, 20439989]
BMX (Cytoplasmic tyrosine-protein kinase BMX) activates [this gene product] [HPRD, PhosphoSite, REACH, SIGNOR, SPIKE, Sparser, iPTMnet, phosphoELM; PMID 11331870, 11839772, 11909938, 12482769, 12639965, 12871985, 12876384, 14645233, 14656986, 14761895, 15026417, 15371459, 15561106, 15707572, 15735019, 16153436, 16291744, 16415178, 16782899, 16920701, 17088251, 17117420, 17215324, 17317726, 17449913, 17692050, 18250445, 18437915, 18664639, 19815712, 20473329, 20501847, 20658524, 20802517, 21059620, 21289086, 21454698, 21918175, 22490227, 22940691, 23466867, 23716717, 25617365, 27226554, 27994061, 28053086, 29311227, 32839549, 16189514]
PXN (Paxillin) activates [this gene product] [Adhesome, BioGRID, CA1, Cui2007, HINT, HPRD, InnateDB, IntAct, LMPID, MPPI, NCI-PID, NetPath, REACH, SPIKE, Wang; PMID 10330411, 10417825, 10455189, 10753828, 10764815, 10931187, 11113628, 11304546, 11514617, 11919182, 15494312, 16298995, 21741599, 7537852, 8922390, 9054445, 9422762, 9442086, 9756887, 10545505, 14527389, 22270917, 25795725, 32707033, 7561682, 11337490, 9230116, 9658172, 21034468, 11134073, 20489202, 12065577, 15252114, 14636584, 16949788, 19272169, 29050226, 16713569]
RET (Proto-oncogene tyrosine-protein kinase receptor Ret) activates [this gene product] [HPRD, HPRD-phos, PhosphoPoint, PhosphoSite, REACH, RLIMS-P, SIGNOR, Wang, dbPTM, iPTMnet, phosphoELM; PMID 17016520, 17389395, 19664994, 20068231, 7529876, 9507031, 16153436, 11027591, 11313859, 11696015, 11839732, 11927607, 12387730, 12927054, 12960434, 14739293, 15123632, 15247219, 16126008, 21852560, 23637231, 25817040, 25868388, 28416479, 29535802, 34169835, 21454698, 15561106, 15951569, 17192257, 18083107, 19339212, 19369195, 19534553]
BCAR1 (Breast cancer anti-estrogen resistance protein 1) acts on [this gene product] [Adhesome, CA1, Cui2007, DOMINO, HINT, HPRD, KEGG, MPPI, REACH, SIGNOR, SPIKE, Wang; PMID 10592173, 10753828, 11119718, 11514617, 11577104, 11839772, 12135674, 12615911, 15673687, 18233957, 21855630, 7479864, 8649427, 8662921, 8810278, 9038154, 9285683, 10545505, 12119061, 21034468, 9148935, 9360968, 9360983, 30866434, 11604500, 10092764]
CDK5 (Cyclin-dependent kinase 5) activates [this gene product] [HPRD, PhosphoSite, REACH, RLIMS-P, SIGNOR, Sparser, dbPTM, iPTMnet, phosphoELM; PMID 11160818, 17096371, 20519501, 25525271, 33981002, 33999101, 12941275, 14712065, 14729173, 18037132, 18042042, 21825040, 23294285, 24091658, 24121667, 28361970, 28842255, 31272499, 31910742, 33396266]
EGFR (Epidermal growth factor receptor) activates [this gene product] [ACSN, BEL-Large-Corpus, HINT, HPRD, IntAct, KEGG, Lit-BM-17, NetPath, PhosphoPoint, PhosphoSite, REACH, SIGNOR, SPIKE, Wang, iPTMnet; PMID 10545505, 16919435, 17496910, 19339212, 7529872, 7657702, 11359909, 15657067, 20473329, 24658140, 25402006, 10806474, 31980649, 19625610, 20802513, 15951569, 27638858, 29420611, 16713569]
GRB2 (Growth factor receptor-bound protein 2) activates [this gene product] [Adhesome, HINT, HPRD, InnateDB, IntAct, Lit-BM-17, NetPath, RLIMS-P, SPIKE, Sparser, Wang; PMID 10085298, 10749687, 10806474, 11119718, 12005431, 12558988, 16298995, 21900206, 7597091, 7997267, 8649427, 8816475, 9148935, 20473329, 9374537, 12110680, 10354709, 16713569]
ERBB2 (Receptor tyrosine-protein kinase erbB-2) activates [this gene product] [ACSN, HPRD, Lit-BM-17, REACH, SIGNOR, SPIKE, Sparser, Wang; PMID 10545505, 16919435, 17496910, 19339212, 7529872, 7657702, 11807823, 12600989, 25241761, 12753909, 15743500, 19617202, 20201928, 27638858, 27939360, 31368612, 16713569]
FYN (Tyrosine-protein kinase Fyn) activates [this gene product] [Adhesome, BioGRID, HINT, HPRD, Lit-BM-17, NCI-PID, REACH, SIGNOR, SPIKE, Sparser, Wang, iPTMnet; PMID 10085136, 11278857, 12558988, 7505391, 32707033, 10753828, 11369622, 12590707, 15494732, 15494733, 15494734, 15728464, 19917775, 20151426, 30108487, 16713569]
ITGB3 (Integrin beta-3) activates (majority of sources) or inhibits [this gene product] [ACSN, Adhesome, HPRD, KEGG, Wang; PMID 10022831, 10545505, 11553709, 16919435, 19161977, 19339212, 7512751, 7529872, 7657702, 8636223, 8755653, 10592173, 11927607, 11940607, 8649427, 9169439]
EGF (Pro-epidermal growth factor) acts on [this gene product] [ACSN, REACH, Sparser; PMID 10545505, 16919435, 17496910, 19339212, 7529872, 7657702, 12692126, 17240116, 17336041, 17478078, 20159552, 22766276, 22974528, 23109808, 33050232]
ITGAV (Integrin alpha-V) activates (majority of sources) or inhibits [this gene product] [ACSN, Adhesome, HPRD, Lit-BM-17, Wang; PMID 10022831, 10545505, 11553709, 16919435, 19161977, 19339212, 7512751, 7529872, 7657702, 8636223, 8755653, 11927607, 19889638, 23397142]
ITGB1 (Integrin beta-1) activates [this gene product] [ACSN, Adhesome, Cui2007, HINT, HPRD, InnateDB, KEGG, SPIKE, Wang; PMID 10545505, 16919435, 19161977, 19339212, 19487819, 21909923, 7529872, 7657702, 9003039, 19889638, 8649427, 8878413, 11927607, 16189514]
PTPN11 (Tyrosine-protein phosphatase non-receptor type 11) inhibits [this gene product] [Adhesome, HPRD, IntAct, Kinexus, REACH, SIGNOR, SPIKE, Sparser, Wang; PMID 10082579, 10655584, 19698715, 21726809, 7589239, 8986614, 16354697, 14572662, 15561106, 15598735, 16920701, 18757826, 23335101, 16189514]
ITGA5 (Integrin alpha-5) activates [this gene product] [ACSN, Adhesome, REACH, Wang; PMID 10545505, 16919435, 19161977, 19339212, 19487819, 7529872, 7657702, 9003039, 11927607, 21978545, 26184315, 28117756]
LYN (Tyrosine-protein kinase Lyn) activates [this gene product] [Adhesome, HINT, HPRD, InnateDB, KEGG, Lit-BM-17, NCI-PID, NetPath, SPIKE, TCRcuration, Wang; PMID 11389892, 9169439, 25814554, 10753828, 11369622, 12590707, 15728464, 10593973, 12495636, 23109003, 7529876, 9148935]
CRK (Adapter molecule crk) activates [this gene product] [Adhesome, HINT, HPRD, HPRD-phos, IntAct, Lit-BM-17, PhosphoSite, SIGNOR, Wang, iPTMnet, phosphoELM; PMID 10085298, 12615911, 7561682, 11314030, 12370821, 17016520, 20068231, 7509446, 7529876, 25814554, 11602246]
FN1 (Fibronectin) acts on [this gene product] [NCI-PID, REACH, Sparser, Wang; PMID 12087088, 12515828, 12723983, 17081517, 19568240, 21360640, 21725358, 22952866, 24047237, 28223935, 28361970]
PTEN (Phosphatidylinositol 3,4,5-trisphosphate 3-phosphatase and dual-specificity protein phosphatase PTEN) inhibits [this gene product] [Adhesome, BioGRID, Cui2007, DEPOD, KEGG, Lit-BM-17, REACH, SIGNOR, TCRcuration, Wang; PMID 10400703, 10592173, 11857088, 15717329, 9616126, 10427092, 23397142, 9927060, 17880912, 18021457, 23109003]
HCK (Tyrosine-protein kinase HCK) activates [this gene product] [Lit-BM-17, NCI-PID, TCRcuration, Wang; PMID 25814554, 10753828, 11369622, 12590707, 15728464, 10593973, 12495636, 23109003, 7529876, 9148935]
ITGA8 (Integrin alpha-8) activates [this gene product] [ACSN, Wang; PMID 10545505, 16919435, 19161977, 19339212, 19487819, 21909923, 7529872, 7657702, 9003039]
MET (Hepatocyte growth factor receptor) activates [this gene product] [HPRD, Kinexus, Li2012, PhosphoSite, REACH, SIGNOR, Wang, iPTMnet, phosphoELM; PMID 14572662, 15247219, 15561106, 15598735, 15611085, 16782899, 20802513, 22188814, 30134553]
ERBB3 (Receptor tyrosine-protein kinase erbB-3) acts on [this gene product] [ACSN, HPRD, SPIKE; PMID 10545505, 16919435, 17496910, 19339212, 7529872, 7657702, 11807823, 16189514]
INSR (Insulin receptor) activates [this gene product] [Adhesome, HPRD, HPRD-phos, Li2012, NetworKIN, PhosphoPoint, PhosphoSite, SIGNOR, Wang, iPTMnet, phosphoELM; PMID 7529876, 9507031, 17016520, 17389395, 19664994, 20068231, 16153436, 17570479]
ROCK1 (Rho-associated protein kinase 1) activates [this gene product] [Adhesome, HPRD, NCI-PID, PhosphoPoint, PhosphoSite, REACH, Sparser, Wang, iPTMnet, phosphoELM; PMID 15247219, 16760434, 12960434, 16254240, 7529876, 10744763, 22348083, 9182576]
NEDD9 (Enhancer of filamentation 1) acts on [this gene product] [Adhesome, HPRD, Lit-BM-17, REACH, SPIKE, Sparser, Wang; PMID 10455189, 10592173, 8668148, 8879209, 9497377, 25817040, 9233773]
PIK3R1 (Phosphatidylinositol 3-kinase regulatory subunit alpha) activates [this gene product] [BioGRID, HPRD, Lit-BM-17, NetPath, SPIKE, Wang; PMID 10973983, 10806474, 7537275, 8649427, 19889638, 12554777, 16713569]
PTK2B (Protein-tyrosine kinase 2-beta) activates [this gene product] [Adhesome, Cui2007, HPRD, NCI-PID, PhosphoPoint, PhosphoSite, REACH, RLIMS-P, SIGNOR, Sparser, Wang, iPTMnet, phosphoELM; PMID 16760434, 12960434, 15247219, 16254240, 7529876, 11420674, 9182576]
YES1 (Tyrosine-protein kinase Yes) activates [this gene product] [Lit-BM-17, NCI-PID, PhosphoSite, REACH, Wang, iPTMnet; PMID 12558988, 23397142, 10753828, 11369622, 12590707, 15728464, 25868388]
GRB7 (Growth factor receptor-bound protein 7) activates [this gene product] [Adhesome, HINT, HPRD, Lit-BM-17, SPIKE, Wang; PMID 10446223, 12021278, 17318180, 11119718, 25814554, 16189514]
PTPN12 (Tyrosine-protein phosphatase non-receptor type 12) inhibits [this gene product] [Adhesome, DEPOD, HPRD, HPRD-phos, REACH, SIGNOR, SPIKE; PMID 10400703, 11314030, 9497381, 19595712, 11432829, 21876001]
SHC1 (SHC-transforming protein 1) activates [this gene product] [Adhesome, HPRD, InnateDB, SPIKE, Wang; PMID 10592173, 10725339, 10749687, 11980671, 9566877, 16713569]
CSK (Tyrosine-protein kinase CSK) activates [this gene product] [Adhesome, CA1, Cui2007, HPRD, PhosphoPoint, REACH, Sparser, Wang; PMID 7529872, 9890993, 21709741, 26556867, 27803182]
GIT1 (ARF GTPase-activating protein GIT1) activates [this gene product] [Adhesome, HPRD, REACH, SPIKE; PMID 10938112, 12473661, 12629171, 24608434, 16713569]
ITGB5 (Integrin beta-5) activates [this gene product] [Adhesome, HINT, REACH, Wang; PMID 10592173, 11927607, 15673687, 12844492, 22824793]
LCK (Tyrosine-protein kinase Lck) activates [this gene product] [HPRD, NCI-PID, NetPath, SPIKE, Wang; PMID 9257837, 10753828, 11369622, 12590707, 15728464]
MAPK7 (Mitogen-activated protein kinase 7) activates [this gene product] [REACH, RLIMS-P, SIGNOR, Sparser; PMID 17692050, 19089993, 19605361, 32144580, 33981002]
PTK6 (Protein-tyrosine kinase 6) activates [this gene product] [REACH, RLIMS-P, SIGNOR, Sparser, iPTMnet; PMID 23027128, 23398121, 25098269, 30926642, 33391524]
RHOA (Transforming protein RhoA) activates [this gene product] [Cui2007, NCI-PID, REACH, Wang; PMID 10208419, 12087088, 15657578, 16153436, 30613282]
TP53 (Cellular tumor antigen p53) inhibits [this gene product] [HINT, HPRD, IntAct, Lit-BM-17, SPIKE; PMID 15855171, 18206965, 19857493, 25241761, 18431400]
BLK (Tyrosine-protein kinase Blk) activates [this gene product] [NCI-PID, Wang; PMID 10753828, 11369622, 12590707, 15728464]
DCC (Netrin receptor DCC) activates [this gene product] [HINT, HPRD, Lit-BM-17, SIGNOR, Wang; PMID 15494733, 20434207, 15494734, 29479476]
EZR (Ezrin) activates [this gene product] [Adhesome, BioGRID, HPRD, REACH, SPIKE, Sparser, Wang; PMID 11468295, 30134553, 31811703, 16189514]
ITGB4 (Integrin beta-4) activates [this gene product] [Adhesome, CancerCellMap, HPRD, NetPath, REACH, Wang; PMID 10592173, 12110680, 7721947, 24533083]
MAPK1 (Mitogen-activated protein kinase 1) acts on [this gene product] [NCI-PID, REACH, Sparser, iPTMnet; PMID 14636584, 19272169, 19595712, 27542844]
NCK2 (Cytoplasmic protein NCK2) activates [this gene product] [Adhesome, HPRD, KEGG, SPIKE, SignaLink3, Wang; PMID 10592173, 11950595, 16713569, 23331499]
ACP1 (Low molecular weight phosphotyrosine protein phosphatase) inhibits [this gene product] [DEPOD, KEGG, REACH, SIGNOR; PMID 12055185, 25781955, 12815062]
ACTN1 (Alpha-actinin-1) activates or inhibits [this gene product] [Adhesome, HPRD, REACH, SIGNOR, Wang; PMID 11369769, 17936423, 16291744]
CASP3 (Caspase-3) inhibits [this gene product] [Cui2007, REACH, SPIKE; PMID 25945102, 10224094, 9463408]
CAV1 (Caveolin-1) acts on [this gene product] [NetPath, REACH; PMID 19625610, 26189182, 29502342]
GSK3B (Glycogen synthase kinase-3 beta) acts on [this gene product] [HPRD, PhosphoPoint, REACH, SPIKE; PMID 11809746, 24021281, 16189514]
PDGFRB (Platelet-derived growth factor receptor beta) activates [this gene product] [HPRD, Li2012, PhosphoSite, SIGNOR, SPIKE, Wang, iPTMnet; PMID 10806474, 20802513, 16713569]
PIK3CA (Phosphatidylinositol 4,5-bisphosphate 3-kinase catalytic subunit alpha isoform) activates [this gene product] [Adhesome, Wang; PMID 10592173, 11119718, 7537275]
PPP1CB (Serine/threonine-protein phosphatase PP1-beta catalytic subunit) acts on [this gene product] [BioGRID, DEPOD, HPRD, SPIKE; PMID 11513739, 15975092, 16189514]
RAC1 (Ras-related C3 botulinum toxin substrate 1) acts on [this gene product] [Adhesome, BEL-Large-Corpus, SPIKE, Sparser; PMID 20936779, 17088251, 21660950]
SYK (Tyrosine-protein kinase SYK) activates [this gene product] [Adhesome, BioGRID, HPRD, SPIKE, Wang; PMID 9169439, 9342235, 16189514]
TLN1 (Talin-1) activates [this gene product] [Adhesome, Cui2007, HPRD, REACH, Wang; PMID 7622520, 9442086, 33883558]
AKT1 (RAC-alpha serine/threonine-protein kinase) activates [this gene product] [PhosphoSite, SIGNOR, Sparser, iPTMnet; PMID 23264741, 31138602]
CTNNB1 (Catenin beta-1) acts on [this gene product] [REACH, SIGNOR; PMID 24021281, 22264731]
CTTN (Src substrate cortactin) acts on [this gene product] [Adhesome, REACH; PMID 17893324, 30285892]
DOCK1 (Dedicator of cytokinesis protein 1) acts on [this gene product] [Adhesome, REACH; PMID 12615911, 30866434]
EFNA1 (Ephrin-A1) inhibits [this gene product] [REACH, Sparser, Wang; PMID 19890008, 20130824]
EPHA2 (Ephrin type-A receptor 2) inhibits [this gene product] [HPRD, PhosphoPoint, REACH, Wang; PMID 10655584, 21818544]
EPHB2 (Ephrin type-B receptor 2) inhibits [this gene product] [HPRD, PhosphoPoint, Wang; PMID 16298995, 18713744]
HGF (Hepatocyte growth factor) acts on [this gene product] [BEL-Large-Corpus, REACH, Sparser, Wang; PMID 15694384, 17667909]
ITGB2 (Integrin beta-2) activates [this gene product] [Adhesome, HPRD, SPIKE, Wang; PMID 8649427, 16189514]
JAK2 (Tyrosine-protein kinase JAK2) activates [this gene product] [BioGRID, HPRD, KEGG, Wang; PMID 9553131, 10925297]
LRRK2 (Leucine-rich repeat serine/threonine-protein kinase 2) inhibits [this gene product] [REACH, RLIMS-P, SIGNOR, Sparser; PMID 26365310, 27790061]
MAPK3 (Mitogen-activated protein kinase 3) acts on [this gene product] [NCI-PID, iPTMnet; PMID 14636584, 19272169]
NRG1 (Pro-neuregulin-1, membrane-bound isoform) activates [this gene product] [REACH, Sparser, Wang; PMID 12753909, 18801360]
PAK1 (Serine/threonine-protein kinase PAK 1) acts on [this gene product] [Adhesome, InnateDB, REACH; PMID 11278553, 20811717]
PIAS1 (E3 SUMO-protein ligase PIAS1) acts on [this gene product] [HPRD, Sparser; PMID 14500712, 27237320]
PIK3R3 (Phosphatidylinositol 3-kinase regulatory subunit gamma) activates [this gene product] [HINT, IntAct, Lit-BM-17, Wang; PMID 22402981, 25814554]
PPP1CA (Serine/threonine-protein phosphatase PP1-alpha catalytic subunit) acts on [this gene product] [DEPOD; PMID 11513739, 15975092]
PPP1CC (Serine/threonine-protein phosphatase PP1-gamma catalytic subunit) acts on [this gene product] [DEPOD; PMID 11513739, 15975092]
PTPN1 (Tyrosine-protein phosphatase non-receptor type 1) inhibits [this gene product] [Adhesome, DEPOD, DOMINO, SIGNOR, SPIKE; PMID 16291744, 9418872]
PTPN23 (Tyrosine-protein phosphatase non-receptor type 23) acts on [this gene product] [DEPOD, IntAct; PMID 17959146, 18835089]
RB1CC1 (RB1-inducible coiled-coil protein 1) acts on [this gene product] [ARN, HINT, HPRD, InnateDB; PMID 10769033, 12221124]
SDC4 (Syndecan-4) activates [this gene product] [KEGG, NCI-PID, REACH, Wang; PMID 12087088, 26160374]
SELE (E-selectin) acts on [this gene product] [HPRD, InnateDB, REACH; PMID 8609175, 27220365]
A0A059VC25 acts on [this gene product] [iPTMnet; PMID 7509446]
ARHGEF6 (Rho guanine nucleotide exchange factor 6) activates [this gene product] [Adhesome; PMID 17093062]
CAMK2A (Calcium/calmodulin-dependent protein kinase type II subunit alpha) activates [this gene product] [SIGNOR, iPTMnet; PMID 15845548]
CAPN1 (Calpain-1 catalytic subunit) inhibits (majority of sources) or activates [this gene product] [Adhesome, Cui2007, Wang; PMID 8761450]
CDK1 (Cyclin-dependent kinase 1) acts on [this gene product] [Kinexus; PMID 11160818]
CXCL12 (Stromal cell-derived factor 1) activates [this gene product] [REACH, Wang; PMID 25580125]
CXCR4 (C-X-C chemokine receptor type 4) activates [this gene product] [HPRD, NetPath, SPIKE, Wang; PMID 11668182]
DUSP3 (Dual specificity protein phosphatase 3) inhibits [this gene product] [SIGNOR; PMID 28759036]
FER (Tyrosine-protein kinase Fer) activates [this gene product] [REACH, SIGNOR, iPTMnet; PMID 19339212]
FLT1 (Vascular endothelial growth factor receptor 1) activates [this gene product] [HPRD, Wang; PMID 12023386]
FLT4 (Vascular endothelial growth factor receptor 3) activates [this gene product] [HPRD, Wang; PMID 16452200]
GDNF (Glial cell line-derived neurotrophic factor) activates [this gene product] [REACH, Wang; PMID 12837245]
GPER1 (G protein-coupled estrogen receptor 1) acts on [this gene product] [KEGG, REACH; PMID 30728047]
IGF1R (Insulin-like growth factor 1 receptor) activates [this gene product] [NetworKIN, Wang; PMID 17570479]
ITGA4 (Integrin alpha-4) activates [this gene product] [Adhesome, Wang; PMID 11919182]
ITGB6 (Integrin beta-6) activates [this gene product] [Adhesome, Wang; PMID 10592173]
ITGB7 (Integrin beta-7) activates [this gene product] [Adhesome, Wang; PMID 10592173]
ITGB8 (Integrin beta-8) activates [this gene product] [Adhesome, Wang; PMID 10592173]
KDR (Vascular endothelial growth factor receptor 2) activates [this gene product] [Cui2007, KEGG, SIGNOR, Wang; PMID 22264731]
MELK (Maternal embryonic leucine zipper kinase) activates [this gene product] [REACH, SIGNOR; PMID 24885567]
MYO1E (Unconventional myosin-Ie) activates [this gene product] [SIGNOR; PMID 28348210]
NCOA1 (Nuclear receptor coactivator 1) activates [this gene product] [KEGG, SPIKE; PMID 16291744]
NCOA3 (Nuclear receptor coactivator 3) acts on [this gene product] [NetPath, REACH, Sparser; PMID 20159552]
NEO1 (Neogenin) activates [this gene product] [HPRD, KEGG, Lit-BM-17; PMID 15494733]
PDGFRA (Platelet-derived growth factor receptor alpha) activates [this gene product] [SIGNOR, Wang, iPTMnet; PMID 20802513]
PIK3R2 (Phosphatidylinositol 3-kinase regulatory subunit beta) activates [this gene product] [NetPath, Wang; PMID 12554777]
PRKCA (Protein kinase C alpha type) activates [this gene product] [Adhesome, KEGG, Wang; PMID 10592173]
PTPRG (Receptor-type tyrosine-protein phosphatase gamma) activates (majority of sources) or inhibits [this gene product] [SIGNOR; PMID 25624455]
PTPRH (Receptor-type tyrosine-protein phosphatase H) inhibits [this gene product] [Adhesome, HPRD, Wang; PMID 11278335]
TRIM72 (Tripartite motif-containing protein 72) inhibits [this gene product] [SIGNOR; PMID 24344130]
TRIO (Triple functional domain protein) acts on [this gene product] [Adhesome, HPRD, PhosphoPoint, Wang; PMID 12551902]
Signalling regulators without a cited paper, each activates [this gene product]: AFDN, APBB1IP, CAPNS1, CASP6, ECM1, EDIL3, F11R, FCER1A, FCER1G, GFRA1, GNB1, GNG2, HSP90AA1, ITGA10, ITGA11, ITGA2, ITGA2B, ITGA3, ITGA6, ITGA7, ITGA9, ITGAD, ITGAE, ITGAL, ITGAM, ITGAX, LPAR1, LPAR2, LPAR3, MS4A2, NECTIN1, NECTIN3, PECAM1, PIK3C2G, PIK3CB, PIK3CD, PIK3CG, PIK3R5, PRKCB, PRKCG, RPS6KB1, SOS1, TNF, VCAM1, VEGFA [Wang]; CAPN2 [Cui2007]; CASP7 [Cui2007, Wang]; NCOA2, NEUROG1, PRKACA [KEGG]
Signalling regulators without a cited paper, each inhibits [this gene product]: CAST, COL4A3, EFNB1, EPHB1, GNAI1, GNAI2, GNAI3, GNAO1, GNAZ, PRKACB, PRKACG, PRKAR1A, PRKAR1B, PRKAR2A, PRKAR2B, RGS1 [Wang]; TEP1 [KEGG]
Signalling regulators without a cited paper, each acts on [this gene product]: GSK3A [iPTMnet]
NANOG (Homeobox protein NANOG) induces transcription of [this gene product] [ExTRI, NTNU.Curated, ReMap, DoRothEA confidence D; PMID 22493428, 22934707]
CEBPB (CCAAT/enhancer-binding protein beta) induces transcription of [this gene product] [GOA, ReMap, DoRothEA confidence D; PMID 25472717]
CUX1 (Homeobox protein cut-like 1) induces transcription of [this gene product] [Pavlidis2021; PMID 19635798]
CUX1 (Protein CASP) induces transcription of [this gene product] [Pavlidis2021; PMID 19635798]
ETV4 (ETS translocation variant 4) induces transcription of [this gene product] [ExTRI, NTNU.Curated; PMID 24260201]
FOXP3 (Forkhead box protein P3) regulates transcription of [this gene product] [HTRIdb; PMID 20554955]
MYCN (N-myc proto-oncogene protein) induces transcription of [this gene product] [ExTRI, NTNU.Curated; PMID 20515733]
TP73 (Tumor protein p73) regulates transcription of [this gene product] [HTRIdb; PMID 21245298]
Transcription factors without a cited paper, each induces transcription of [this gene product]: MAX [KEGG-MEDICUS, ReMap, DoRothEA confidence D]
hsa-miR-7-5p targets the mRNA of [this gene product] [miRTarBase; PMID 25785020, 27764812, 31522588]
hsa-miR-138-5p targets the mRNA of [this gene product] [miRTarBase; PMID 21444814]
hsa-miR-193;hsa-miR-193a targets the mRNA of [this gene product] [miRecords; PMID 18381414]
hsa-miR-379-5p targets the mRNA of [this gene product] [miRTarBase; PMID 26944318]
hsa-miR-543 targets the mRNA of [this gene product] [miRTarBase; PMID 24699721]
Small molecules without a cited paper, each acts on [this gene product]: 10113978, 25141092 [CancerDrugsDB]
Phosphorylation at Tyr5 by PDGFRB [PhosphoSite, SIGNOR; PMID 20802513]; EGFR [PhosphoSite, SIGNOR; PMID 20802513]; MET [PhosphoSite]
Phosphorylation at Tyr194 by MET [PhosphoSite, REACH, SIGNOR; PMID 16782899, 20802513, 30134553]; PDGFRB [PhosphoSite, SIGNOR; PMID 20802513]; EGFR [PhosphoSite, SIGNOR; PMID 20802513]; PDGFRA [SIGNOR; PMID 20802513]; SRC [PhosphoSite]; BMX [PhosphoSite]
Phosphorylation at Ser390 by [this gene product] [HPRD, KEA; PMID 17192257]
Dephosphorylation at Tyr397 by PTPN12 [HPRD, SIGNOR; PMID 10400703, 11314030, 19595712]; PTEN [DEPOD, SIGNOR; PMID 10400703, 10427092, 9616126]; PTPRG [SIGNOR; PMID 25624455]; PTPN1 [SIGNOR; PMID 16291744]
Phosphorylation at Tyr397 by [this gene product] [BEL-Large-Corpus, HPRD, KEA, Li2012, PhosphoSite, REACH, RLIMS-P, Reactome, SIGNOR, Sparser, phosphoELM; PMID 11314030, 12370821, 17016520, 20068231, 7509446, 7529876, 11602246, 15494733, 15611085, 17192257, 10047444, 10373530, 10385525, 10400703, 10430888, 10769034, 10791986, 10794722, 10816598, 10973994, 11278488, 11279163, 11313859, 11448998, 11468287, 11468295, 11787067, 11909938, 11943680, 12021278, 12083796, 12215217, 12391143, 12515828, 12531888, 12730223, 12738990, 12838315, 12876277, 12876384, 14604860, 14610060, 15302877, 15598735, 15617524, 15817454, 15967814, 16153436, 16195476, 16473349, 16728403, 16889663, 16917494, 17117420, 17303567, 17431114, 17524523, 17667909, 17828307, 18021457, 18171471, 18347068, 18349846, 18382658, 18562041, 18774960, 18793427, 18989950, 19030106, 19055942, 19138410, 19268501, 19272169, 19294408, 19297531, 19568240, 19668595, 19671193, 19695571, 19740433, 19776009, 19883375, 19923420, 20021699, 20308429, 20357007, 20530207, 20581846, 20616959, 20618991, 20724588, 20847951, 20955590, 21068464, 21119598, 21209368, 21281808, 21283581, 21289086, 21291406, 21318151, 21347357, 21350583, 21357465, 21401419, 21716326, 21887232, 21969470, 22022542, 22069492, 22070920, 22078467, 22105351, 22174684, 22204307, 22216254, 22264731, 22270917, 22276220, 22319618, 22402131, 22487216, 22505934, 22523556, 22710722, 22810307, 22814579, 22824793, 22880041, 22900044, 22900166, 22919583, 22952866, 22983197, 23028449, 23118988, 23209645, 23243059, 23264741, 23485561, 23515360, 23642017, 23721490, 23762397, 23792569, 23799510, 23812425, 23824717, 23985318, 24039841, 24040310, 24043698, 24043700, 24080910, 24091658, 24142503, 24169345, 24204647, 24260201, 24290759, 24360952, 24381802, 24637722, 24681892, 24703465, 24736807, 24772088, 24816556, 24858039, 24894151, 24911159, 25100946, 25193659, 25193862, 25226367, 25280866, 25300309, 25351103, 25415317, 25420768, 25611393, 25612833, 25868388, 25889845, 25918719, 25940440, 25942420, 25980494, 26068982, 26110647, 26186725, 26216901, 26294392, 26365310, 26381822, 26393679, 26406376, 26456697, 26501082, 26509633, 26517117, 26517238, 26542021, 26544178, 26549523, 26640543, 26689988, 26700725, 26833789, 26842895, 26848618, 26866924, 26893679, 26961176, 26975850, 26980710, 26984511, 26988603, 27022510, 27041993, 27127174, 27141946, 27176481, 27233075, 27244251, 27248472, 27306643, 27336608, 27402964, 27428469, 27438371, 27460083, 27542844, 27567948, 27602495, 27611942, 27708220, 27790061, 27796369, 27980455, 28067792, 28070224, 28108732, 28124908, 28188308, 28202937, 28222177, 28348210, 28360858, 28361970, 28367061, 28445805, 28688145, 28782937, 28956212, 29021002, 29351412, 29435030, 30187999, 30728047, 31811703, 7479864, 8824286, 8832401, 8941336, 9032297, 9148935, 9334354, 9374543, 9416004, 9425168, 9813103, 9864370]; SRC [KEA, Li2012, NCI-PID, PhosphoSite, REACH, RLIMS-P, SIGNOR, Sparser; PMID 15611085, 10753828, 11369622, 12590707, 12876384, 15728464, 15735019, 18400991, 19568240, 20570886, 20847951, 23571270, 24778030, 24848258, 25118939, 25817040, 26509633, 27978555, 29706651, 32655375, 9425168]; CRK [HPRD, KEA, SIGNOR; PMID 11314030, 12370821, 17016520, 20068231, 7509446, 7529876, 11602246]; FYN [NCI-PID, REACH, SIGNOR; PMID 10753828, 11369622, 12590707, 15728464, 19917775]; FGR [NCI-PID, PhosphoSite, REACH; PMID 10753828, 11369622, 12590707, 15561106, 15728464]; PTEN [REACH, SIGNOR; PMID 10400703, 17880912, 18021457]; MAPK7 [REACH, SIGNOR; PMID 19089993, 33981002]; MET [KEA, Li2012, PhosphoSite, SIGNOR; PMID 15611085, 16782899]; ERBB2 [REACH, SIGNOR, Sparser; PMID 27638858, 31368612]; PTPRG [SIGNOR; PMID 25624455]; PTPN12 [REACH, SIGNOR; PMID 19595712]; PTPN1 [SIGNOR; PMID 16291744]
Phosphorylation at Tyr407 by SRC [HPRD, KEA, PhosphoSite, REACH, RLIMS-P, Reactome, SIGNOR, Sparser; PMID 12960434, 15247219, 15561106, 16254240, 16760434, 17570479, 7529876, 14637190, 15735019, 17117420, 18562041, 19055942, 20407018, 21473875]; PTK2B [HPRD, KEA, NCI-PID, PhosphoSite, REACH, RLIMS-P, SIGNOR, Sparser; PMID 12960434, 15247219, 16254240, 16760434, 7529876, 9182576]; ROCK1 [KEA; PMID 12960434, 15247219, 16254240, 16760434, 7529876]; [this gene product] [KEA, PhosphoSite, RLIMS-P, SIGNOR; PMID 15561106, 15694384, 17117420, 9790958]; MET [KEA, PhosphoSite, SIGNOR; PMID 15561106, 16782899]
Phosphorylation at Tyr441 by SRC [PhosphoSite]; BMX [PhosphoSite]
Phosphorylation at Thr474 by LRRK2 [REACH, RLIMS-P, SIGNOR, Sparser; PMID 26365310]
Phosphorylation at Ser517 by AKT1 [SIGNOR, Sparser; PMID 31138602]
Dephosphorylation at Tyr576 by PTPRG [SIGNOR; PMID 25624455]
Phosphorylation at Tyr576 by SRC [HPRD, KEA, PhosphoSite, REACH, RLIMS-P, Reactome, SIGNOR, Sparser, dbPTM; PMID 17016520, 17389395, 19664994, 20068231, 7529876, 9507031, 15561106, 16153436, 17570479, 10428489, 12876384, 15735019, 16533505, 17524482, 18400991, 18562041, 18679417, 18973762, 19208836, 19695571, 20515733, 20616959, 20655298, 20822514, 21454698, 21473875, 21776383, 21925517, 22006118, 23571270, 23716717, 24015220, 25226367, 25918719, 26079101, 26142360, 26403261, 26446601, 26833789, 26866924, 26923073, 27438371, 27803182, 27931517, 28202937, 28213315, 28427224, 28712848, 29556515, 29966311, 31105595, 31816600, 31991559, 32046329, 32582965, 32843133, 33413438, 33530373, 33920284, 34367939, 15951569, 17192257, 18083107, 19339212, 19369195, 19534553]; RET [HPRD, KEA, PhosphoSite, REACH, RLIMS-P, Reactome, SIGNOR, Sparser, dbPTM; PMID 17016520, 17389395, 19664994, 20068231, 7529876, 9507031, 15561106, 16153436, 17570479, 10428489, 12876384, 15735019, 16533505, 17524482, 18400991, 18562041, 18679417, 18973762, 19208836, 19695571, 20515733, 20616959, 20655298, 20822514, 21454698, 21473875, 21776383, 21925517, 22006118, 23571270, 23716717, 24015220, 25226367, 25918719, 26079101, 26142360, 26403261, 26446601, 26833789, 26866924, 26923073, 27438371, 27803182, 27931517, 28202937, 28213315, 28427224, 28712848, 29556515, 29966311, 31105595, 31816600, 31991559, 32046329, 32582965, 32843133, 33413438, 33530373, 33920284, 34367939, 15951569, 17192257, 18083107, 19339212, 19369195, 19534553]; [this gene product] [KEA, PhosphoSite, REACH, RLIMS-P, SIGNOR, phosphoELM; PMID 15561106, 16153436, 17192257, 7529876, 9507031, 10791986, 15694384, 20655298, 21716326, 25705585, 26247733, 27708220, 28360858, 28926938, 33731845]; INSR [HPRD, KEA, SIGNOR; PMID 17016520, 17389395, 19664994, 20068231, 7529876, 9507031, 16153436, 17570479]; MET [KEA, PhosphoSite, SIGNOR; PMID 15561106, 16782899]; PTPN11 [KEA; PMID 15561106]; PTPRG [SIGNOR; PMID 25624455]; FGR [PhosphoSite, REACH; PMID 15561106]; BMX [PhosphoSite]
Dephosphorylation at Tyr577 by PTPN11 [SIGNOR; PMID 16920701]; PTPRG [SIGNOR; PMID 25624455]
Phosphorylation at Tyr577 by SRC [HPRD, KEA, PhosphoSite, REACH, RLIMS-P, Reactome, SIGNOR, Sparser, dbPTM; PMID 20068231, 7529876, 9507031, 15598735, 16153436, 17570479, 10428489, 10973994, 15451029, 15735019, 17117420, 17620366, 18679417, 18814847, 19208836, 19695571, 20515733, 20616959, 21454698, 21776383, 21829547, 22353809, 23275294, 23571270, 24015220, 25226367, 25918719, 26403261, 26446601, 26833789, 26866924, 26923073, 27803182, 27931517, 28213315, 28427224, 28444899, 28712848, 29556515, 31991559, 32046329, 32582965, 32843133, 33413438, 33920284, 34367939, 12387730, 18083107, 19339212, 19369195, 19534553]; RET [HPRD, KEA, PhosphoSite, REACH, RLIMS-P, Reactome, SIGNOR, Sparser, dbPTM; PMID 20068231, 7529876, 9507031, 15598735, 16153436, 17570479, 10428489, 10973994, 15451029, 15735019, 17117420, 17620366, 18679417, 18814847, 19208836, 19695571, 20515733, 20616959, 21454698, 21776383, 21829547, 22353809, 23275294, 23571270, 24015220, 25226367, 25918719, 26403261, 26446601, 26833789, 26866924, 26923073, 27803182, 27931517, 28213315, 28427224, 28444899, 28712848, 29556515, 31991559, 32046329, 32582965, 32843133, 33413438, 33920284, 34367939, 12387730, 18083107, 19339212, 19369195, 19534553]; [this gene product] [KEA, PhosphoSite, REACH, RLIMS-P, SIGNOR, phosphoELM; PMID 16153436, 7529876, 9507031, 15694384, 26247733, 28360858, 28926938, 33731845, 9790958]; INSR [HPRD, KEA, SIGNOR; PMID 20068231, 7529876, 9507031, 16153436]; PTPN11 [KEA, SIGNOR; PMID 15598735, 16920701]; MET [KEA, PhosphoSite, SIGNOR; PMID 15598735, 16782899]; PTPRG [SIGNOR; PMID 25624455]; BMX [PhosphoSite, REACH, SIGNOR, Sparser; PMID 23716717]; FER [REACH, SIGNOR; PMID 19339212]
Phosphorylation at Ser601 by AKT1 [SIGNOR, Sparser; PMID 31138602]
Phosphorylation at Ser695 by AKT1 [PhosphoSite, SIGNOR, Sparser; PMID 31138602, 23264741]
Phosphorylation at Thr700 by AKT1 [PhosphoSite, SIGNOR, Sparser; PMID 31138602, 23264741]
Phosphorylation at Ser722 by CDK1 [KEA; PMID 11160818]
Phosphorylation at Ser732 by CDK5 [REACH, RLIMS-P, SIGNOR, Sparser, dbPTM; PMID 12941275, 14712065, 14729173, 18037132, 18042042, 21825040, 23294285, 24091658, 24121667, 28361970, 28842255, 31272499, 31910742, 33396266]; ROCK1 [KEA, NCI-PID, PhosphoSite, REACH, Sparser, phosphoELM; PMID 16760434, 10744763, 15247219, 22348083, 9182576]
Phosphorylation at Tyr742 by SRC [PhosphoSite, SIGNOR; PMID 17289681]; BMX [PhosphoSite]
Phosphorylation at Ser843 by CAMK2A [SIGNOR; PMID 15845548]
Phosphorylation at Ser850 by [this gene product] [HPRD, KEA; PMID 17192257]
Dephosphorylation at Tyr861 by PTPRG [SIGNOR; PMID 25624455]
Phosphorylation at Tyr861 by SRC [BEL-Large-Corpus, HPRD, KEA, NCI-PID, PhosphoSite, REACH, RLIMS-P, Reactome, SIGNOR, Sparser, phosphoELM; PMID 11927607, 8941336, 11602246, 15247219, 7529876, 11696015, 11821402, 12464388, 12753909, 15212693, 15735019, 15743500, 16919435, 17289681, 17968709, 18562041, 19055942, 19568240, 20103658, 20407018, 20705914, 21034468, 21045155, 21057587, 21829547, 21940449, 22814579, 23729178, 23764511, 24164353, 24389213, 25127991, 25530216, 27351421, 27931517, 28701735, 28956212, 29190494, 31991559, 32108024, 32843133]; [this gene product] [REACH, RLIMS-P, SIGNOR, Sparser; PMID 11839732, 15694384, 17667909, 21291406, 21682918, 21852560, 25868388, 28416479, 28956212]; PTK6 [REACH, RLIMS-P, SIGNOR, Sparser; PMID 23027128, 23398121, 25098269]; MET [KEA, PhosphoSite, SIGNOR; PMID 15247219, 16782899]; PTPRG [SIGNOR; PMID 25624455]; YES1 [PhosphoSite, REACH; PMID 25868388]; RET [PhosphoSite]; BMX [PhosphoSite]
Phosphorylation at Tyr898 by SRC [PhosphoSite]; BMX [PhosphoSite]
Phosphorylation at Ser910 by MAPK7 [REACH, RLIMS-P, SIGNOR, Sparser; PMID 17692050, 19605361, 32144580, 33981002]; CDK5 [PhosphoSite]
Phosphorylation at Tyr925 by SRC [BEL-Large-Corpus, HPRD, KEA, Li2012, NCI-PID, PhosphoSite, REACH, RLIMS-P, Reactome, Sparser; PMID 7997267, 8816475, 12370821, 17570479, 10477763, 11278488, 11418135, 11476890, 14604860, 14984767, 15817476, 17438336, 18562041, 18793427, 19055942, 19138410, 19171305, 19568240, 19826415, 20159588, 20363319, 20407018, 20616959, 20621036, 21062671, 21741394, 21852560, 22194915, 22287273, 22570868, 22673733, 22710722, 22800863, 22926416, 25067788, 25319025, 25711940, 25866790, 25868388, 25913180, 26381822, 26393679, 26689988, 26923073, 27542844, 27931517, 28141839, 28213315, 28423510, 28701735, 29642469, 31671774, 31940873, 31991559, 32655375, 33050159, 33079227, 33726836, 9032297, 9330873, 9330875, 9402009, 9425168, 9561846, 9748249, 9864370]; [this gene product] [HPRD, KEA, Li2012, REACH, RLIMS-P; PMID 7997267, 8816475, 12370821, 11468287, 11839732, 14604860, 19494199, 21852560, 22710722, 27956712, 28416479, 9148935]; MET [KEA, Li2012, PhosphoSite, SIGNOR; PMID 14572662, 16782899]; RET [PhosphoSite, SIGNOR; PMID 21454698]; PTPN11 [KEA; PMID 14572662]; FGR [PhosphoSite, SIGNOR; PMID 12387730]; YES1 [PhosphoSite, REACH; PMID 25868388]; BMX [PhosphoSite]
Phosphorylation at Tyr1007 by SRC [PhosphoSite, REACH, Sparser; PMID 28213315]; BMX [PhosphoSite]
Binding partners, no direction known: ABI1 [Adhesome, Wang; PMID 12771190]; CCNA1 [Lit-BM-17, SPIKE; PMID 17353931, 25241761, 17145710]; HSPA2 [Adhesome, Wang; PMID 12611892]; ITGA1 [Cui2007, Wang]; KCNH2 [Adhesome, Wang; PMID 15800067]; LPXN [Adhesome, HINT, HPRD, IntAct; PMID 18497331, 21900206, 33961781]; NCK1 [HINT, Wang; PMID 11950595, 8879209]; RHOU [Adhesome, SPIKE; PMID 18086875]; SH3KBP1 [Adhesome, Wang; PMID 12771190]; SRPK1 [HINT, InnateDB; PMID 23602568, 32707033]; THY1 [Adhesome, Wang; PMID 17027000]; TNS3 [HINT, Lit-BM-17, SPIKE; PMID 15140944, 19732724]

Intercellular roles and location: adhesion, cell adhesion, intracellular, intracellular intercellular related, plasma membrane, receptor
SIGNOR pathways: Axon guidance; Integrin Signaling; VEGF Signaling; YAP/TAZ regulation
NetPath pathways: Advanced glycation end-products (AGE/RAGE); Alpha6 Beta4 Integrin; Androgen receptor (AR); B cell receptor (BCR); Corticotropin-releasing hormone (CRH); Epidermal growth factor receptor (EGFR); Fibroblast growth factor-1 (FGF1); Gastrin; Interleukin-3 (IL-3); Interleukin-4 (IL-4); Interleukin-6 (IL-6); Leptin; Prolactin; Receptor activator of nuclear factor kappa-B ligand (RANKL); T Cell Receptor (TCR); Thyroid-stimulating hormone (TSH); Transforming growth factor beta (TGF-beta) receptor; Tumor necrosis factor (TNF) alpha
SignaLink pathways: Receptor tyrosine kinase; T-cell receptor

Target: PTK2
Identifier: Q05397
Protein name: Focal adhesion kinase 1